Phosphoheptose isomerase (gene GMHA, UniProt A7ZE25, HMDBP14205); also called Sedoheptulose 7-phosphate isomerase

Organism: Campylobacter concisus 13826
EC: 5.3.1.28
Specific function: Catalyzes the isomerization of sedoheptulose 7-phosphate in D-glycero-D-manno-heptose 7-phosphate.
Domains: SIS_2 (PF13580)

Associated metabolites
Sedoheptulose 7-phosphate

Pathways
D-glycero-D-manno-heptose 7-phosphate biosynthesis; Lipopolysaccharide biosynthesis (map00540)

Gene Ontology
Biological process: carbohydrate metabolic process; D-glycero-D-manno-heptose 7-phosphate biosynthetic process
Cellular component: cytoplasm
Molecular function: zinc ion binding; carbohydrate derivative binding; D-sedoheptulose 7-phosphate isomerase activity